Chaperones associate with proteins in various iRBC locations

Organism: Plasmodium falciparum 3D7
Source: Malaria Parasite Metabolic Pathways (MPMP)

Proteins in the map:
- PF3D7_0207600: serine repeat antigen 5
- PF3D7_0220000: liver stage antigen 3
- PF3D7_0401800: Plasmodium exported protein (PHISTb), unknown function
- PF3D7_0402400: Plasmodium exported protein, unknown function gametocyte exported protein 18
- PF3D7_0501100: co-chaperone j domain protein jdp
- PF3D7_0721100: conserved Plasmodium protein, unknown function
- PF3D7_0801000: Plasmodium exported protein PHISTc
- PF3D7_0811200: ER membrane protein complex subunit 1, putative
- PF3D7_0823800: DnaJ protein, putative
- PF3D7_0827900: protein disulfide isomerase
- PF3D7_0831700: PfHsp70-x
- PF3D7_0917900: PfHsp70-2
- PF3D7_0929400: high molecular weight rhoptry protein 2
- PF3D7_0930300: merozoite surface protein 1
- PF3D7_1001400: exported lipase 1
- PF3D7_1012200: rhoptry associated adhesin
- PF3D7_1015200: cysteine--tRNA ligase, putative
- PF3D7_1016300: glycophorin binding protein
- PF3D7_1037300: ADP, ATP carrier protein 1, aac1
- PF3D7_1129100: parasitophorous vacuolar protein 1
- PF3D7_1201000: Plasmodium exported protein (PHISTb), unknown function
- PF3D7_1222300: endoplasmin, putative
- PF3D7_1232100: 60 kDa chaperonin
- PF3D7_1252100: rhoptry neck protein 3
- PF3D7_1311800: M1-family alanyl aminopeptidase
- PF3D7_1401100: DnaJ protein, putative
- PF3D7_1407800: plasmepsin IV
- PF3D7_1408100: plasmepsin III histo-aspartic protease
- PF3D7_1454400: aminopeptidase P
- PF3D7_1459400: conserved Plasmodium protein, unknown function
- PF3D7_1471100: exported protein 2

Category: Biochemistry > Post-translational - Chaperones and protein structure modifications
